Pathway: isopentenyl diphosphate biosynthesis via DXP pathway
Organism: Kocuria rhizophila (strain ATCC 9341 / DSM 348 / NBRC 103217 / DC2201)

Class: Isoprenoid biosynthesis

Sub-pathway: isopentenyl diphosphate from 1-deoxy-D-xylulose 5-phosphate
Step 5 of 6: 4-hydroxy-3-methylbut-2-en-1-yl diphosphate synthase (flavodoxin), gene ispG (KRH_16120), UniProt B2GKS3, EC 1.17.7.3
  (2E)-4-hydroxy-3-methylbut-2-enyl diphosphate + oxidized [flavodoxin] + H2O + 2 H(+) = 2-C-methyl-D-erythritol 2,4-cyclic diphosphate + reduced [flavodoxin] [RHEA:43604]
  Cofactors: [4Fe-4S] cluster
  Evidence for the pathway: by sequence model
